Peptidoglycan biosynthesis in Pediococcus pentosaceus

Class: Cell wall biogenesis

Member: Glutamate racemase, gene murI, UniProt Q08783, EC 5.1.1.3
  L-glutamate = D-glutamate [RHEA:12813]
  Function: Provides the (R)-glutamate required for cell wall biosynthesis.
  Evidence for the pathway: by sequence model
